A compound

## Properties
  Formula: C7H10O6
  Exact mass: 190.0477
  Mol weight: 190.15

The compound described above: 4-Hydroxy-4-methyl-2-oxoadipate
KEGG compound C04049

## Cross-references
  PubChem: 6750
  NIKKAJI: J2.745.933A
